FANCF (Fanconi anemia, complementation group F)
Signalling relations curated in SPIKE. Organism: Homo sapiens.

Member of: FANC(A-B-C-E-F-G-L-M) (complex)
Interacts with: FANCG (Y2H) [PMID 11157805, 17145710]; FANCE (Y2H) [PMID 12093742, 17145710]; OLFM2 (IP) [PMID 16169070]; MARK3 (IP) [PMID 16169070]; FANCA (Y2H) [PMID 17145710]